Ccne1 (MGI:MGI:88316)
Organism: Mus musculus
Type: Gene Ontology causal activity model

Annotated activities:
- Ccne1 has cyclin-dependent protein serine/threonine kinase regulator activity [PMID 12970171]
- Ccne1 has kinase activity [PMID 12124778]
- Ccne1 acts causally upstream of or within protein phosphorylation [PMID 10500095]
- Ccne1 acts causally upstream of or within negative regulation of transcription by RNA polymerase II [PMID 7797074]
- Ccne1 acts causally upstream of or within chromosome organization involved in meiotic cell cycle [PMID 24586195]
- Ccne1 acts causally upstream of or within regulation of protein localization [PMID 24586195]
- Ccne1 acts causally upstream of or within regulation of cell cycle [PMID 12970171]
- Ccne1 acts causally upstream of or within homologous chromosome pairing at meiosis [PMID 24586195]
- Ccne1 acts causally upstream of or within DNA replication initiation [PMID 12941272]
- Ccne1 acts causally upstream of or within Wnt signaling pathway [PMID 19056892]
- Ccne1 acts causally upstream of or within telomere maintenance [PMID 24586195]
- Ccne1 has protein binding; input Cul3 [PMID 10500095]
- Ccne1 has protein binding [PMID 20215406]
- Ccne1 has protein binding; input Cdk2 [PMID 12970760]
- Ccne1 has protein kinase binding; input Cdk2 [PMID 11981756]
Other statements:
- Ccne1 (located in nucleus (part of trophoblast cell)) [PMID 10500095]
- Ccne1 (located in nucleus) [PMID 16109376]
- Ccne1 (part of cyclin E1-CDK2 complex) [PMID 7739547]
- Ccne1 (part of cyclin-dependent protein kinase holoenzyme complex) [PMID 12970760]